MNXR207279: reaction in the MetaNetX namespace

Reaction: hydrogencarbonate [side 1] + 2,4-dinitrophenyl-S-glutathione [side 1] + 5-trans Prostaglandin D2 [side 2] = hydrogencarbonate [side 2] + 2,4-dinitrophenyl-S-glutathione [side 2] + 5-trans Prostaglandin D2 [side 1]
Mass and charge balanced. Transport between compartments.
Compounds:
- hydrogencarbonate (MNXM1094693; chebi:17544), CHO3, charge -1, SMILES [H]OC(=O)[O-]
- 2,4-dinitrophenyl-S-glutathione (MNXM1101886; chebi:133977), C16H18N5O10S, charge -1, SMILES [NH3+][C@@H](CCC(=O)N[C@@H](CSC1=C([N+](=O)[O-])C=C([N+](=O)[O-])C=C1)C(=O)NCC(=O)[O-])C(=O)[O-]
- 5-trans Prostaglandin D2 (MNXM1119322; chebi:156156), C20H32O5, charge 0, SMILES CCCCC[C@H](O)/C=C/[C@H]1C(=O)C[C@H](O)[C@@H]1C/C=C/CCCC(=O)O

The same reaction in each source database:
- VMH r2279: Bicarbonate [cytosol] + prostaglandin D2(1-) [extracellular] + 1-(S-Glutathionyl)-2,4-Dinitrobenzene [cytosol] => Bicarbonate [extracellular] + prostaglandin D2(1-) [cytosol] + 1-(S-Glutathionyl)-2,4-Dinitrobenzene [extracellular]
